Paromamine (cpd01201) in ModelSEED biochemistry

formula C12H27N3O7, charge 2, mass 326.0; SMILES N[C@H]1[C@@H](O[C@H]2[C@H](O)[C@@H](O)[C@H]([NH3+])C[C@@H]2[NH3+])O[C@H](CO)[C@@H](O)[C@@H]1O; InChIKey JGSMDVGTXBPWIM-HKEUSBCWSA-P

Synonyms: (1R,2R,3S,4R,6S)-4,6-diammonio-2,3-dihydroxycyclohexyl 2-ammonio-2-deoxy-alpha-D-glucopyranoside; Neomycin D; Neomycin D(3+); neomycin D

KEGG C01743; MetaCyc CPD-14125; ChEBI 65015

Formed in:
- H2O + 2'-N-Acetylparomamine => Acetate + H+ + Paromamine (rxn15849, EC 3.5.1.-, 3.5.1.112)
Consumed in:
- O2 + H+ + Paromamine => H2O2 + 6'-Dehydro-6'-oxoparomamine (rxn15850, EC 1.1.3.-, 1.1.3.43)
- Paromamine + UDP-kanosamine <=> UDP + H+ + Kanamycin C (rxn23418, EC 2.4.1.-)
- Paromamine + UDP-GLUCOSE <=> UDP + H+ + 6-O-Glc-paromamine (rxn23433, EC 2.4.1.-)
- H+ + PRPP + Paromamine <=> PPi + 5''-phosphoribosylparomamine (rxn23466, EC 2.4.2.-)
- UDP-xylose + Paromamine <=> UDP + H+ + Gentamicin A2 (rxn23486, EC 2.4.2.-)
- UDP-glucose + Paromamine <=> UDP + H+ + 6-O-Glc-paromamine (rxn37183, EC 2.4.1.-)